MNXR148469: perillyl-alcohol dehydrogenase

Reaction: NADH (MNXM10) + H(+) (MNXM1) + (4S)-perillyl aldehyde (MNXM2149) = perillyl alcohol (MNXM731538) + NAD(+) (MNXM8)
Mass and charge balanced.
EC numbers: 1.1.1.144 (perillyl-alcohol dehydrogenase)

The same reaction in each source database:
- MetaCyc PERILLYL-ALCOHOL-DEHYDROGENASE-RXN: perillyl alcohol + NAD+ => perillyl aldehyde + NADH + H+
- Rhea 10664: perillyl alcohol + NAD(+) = perillyl aldehyde + NADH + H(+)
- ModelSEED rxn20519 (perillyl-alcohol dehydrogenase; PERILLYL-ALCOHOL-DEHYDROGENASE-RXN.c; perillyl alcohol dehydrogenase; perillyl-alcohol:NAD+ oxidoreductase): NAD + Perillyl-Alcohols = NADH + H+ + Perillaldehyde
